MNXR191260: Glycodeoxycholate Amidohydrolase

Reaction: Glycodeoxycholic Acid (MNXM1108523) + H2O (WATER) = H(+) (MNXM1) + glycine (MNXM29) + deoxycholate (MNXM738432)
Mass and charge balanced.
Compounds:
- Glycodeoxycholic Acid (MNXM1108523; biggM:M01989), C26H43NO5, charge 0, SMILES C[C@H](CCC(=O)NCC(=O)O)C1CCC2C3CCC4C[C@H](O)CC[C@]4(C)C3C[C@H](O)[C@@]21C
- H2O (WATER; mnx:WATER), H2O, charge 0, SMILES [H]O[H]
- H(+) (MNXM1; mnx:PROTON), H, charge 1, SMILES [H+]
- glycine (MNXM29; chebi:57305), C2H5NO2, charge 0, SMILES [NH3+]CC(=O)[O-]
- deoxycholate (MNXM738432; chebi:23614), C24H39O4, charge -1, SMILES C[C@H](CCC(=O)[O-])[C@H]1CC[C@H]2[C@@H]3CC[C@@H]4C[C@H](O)CC[C@]4(C)[C@H]3C[C@H](O)[C@]12C

The same reaction in each source database:
- BiGG HMR_1834 (Glycodeoxycholate Amidohydrolase): H2O H2O + Glycodeoxycholic Acid = Glycine + H+ + Deoxycholate
